Candidate Homo sapiens genes, from OCR of the figure and alias matching: CTSK, LGMN, GLA, GAA, NAGLU, GUSB, HYAL1, NAGA, GALC, SGSH, GALNS, GNS, LIPA, AGA, ACP2, ABCB9, LITAF, HGSNAT, ATP6V0D1, TCIRG1, PRKCB

Caption: Lysosome pathway in DEX-treated sarcoid AMs. Graphic illustration of pathway analysis of DE (log2 FC > 0.6 with FDR < 0.05) genes related to lysosome pathway in sarcoid-DEX treated AMs. The pathway diagram is overlaid with the computed perturbation of each gene. The perturbation accounts both for the gene's measured fold changes and for accumulated perturbation propagated from any upstream genes (accumulation). The color intensity corresponds to the level of upregulation (red) or downregulation (blue) of the DE genes in sarcoid-DEX treated AMs vs. sarcoid untreated AMs.
Paper: Derangement of Metabolic and Lysosomal Gene Profiles in Response to Dexamethasone Treatment in Sarcoidosis. Jaya Talreja, et al. Front Immunol. 2020;11:779. PMC7235403, F7
Pathway figure: Lysosome pathway in DEX-treated sarcoid AMs
